The Fibroblast Growth Factor 2 (FGF2) Family (TC 1.A.108)
=========================================================

Transporter Classification Database family. Class 1: Channels/Pores; subclass 1.A: α-Type Channels.

The Fibroblast Growth Factor 2 (FGF2) Family

Unconventional secretory proteins lack signal peptides and their export from cells is not affected by brefeldin A, an inhibitor of protein transport along the classical secretory pathway (Nickel 2010). Export can be mediated by direct translocation across plasma membranes of cytoplasmic proteins such as fibroblast growth factor 2 which can be modified by phosphorylation involving the Tec protein kinase (La Venuta et al. 2016) so that it inserts into membranes, creating oligomeric pores that are intermediates in the secretion process (see Nickel and Seedorf 2008 and TC# 9.A.48). Tyrosyl phosphorylation of FGF2 followed by association with phosphatidylinositol 4,5-bisphosphate (PI(4,5)P2) triggers formation of a lipidic membrane pore, essential for FGF2 secretion (Steringer et al. 2012). Formation of disulfide bridges is also essential for this process (Müller et al. 2015). The cytoplasmic domain of the Na+/K+ ATPase, ATP1A1 (α-subunit) may function as a direct interaction receptor for the process (Zacherl et al. 2015). Extracellular FGF2 is trapped by cell surface proteoglycans, and it then plays a role in tumor-indiced angiogenesis (La Venuta et al. 2015). Proteoglycans may also play a role in the secretion of the cytoskeletal Alzheimer's disease-associated tau protein (P10636; Pompa et al. 2017). Tau secretion correlated with tau phosphorylation and aggregation (Hannan et al. 2016).

Alpha-Klotho (α-Klotho) is a member of the Klotho family consisting of this protein and two other single-pass transmembrane proteins: betaKlotho (β-Klotho) and gammaKlotho (γ-Klotho); α-Klotho circulates in the blood. FGF23 is a member of the FGF superfamily of 22 genes/proteins. α-Klotho serves as a co-receptor with FGF receptors (FGFRs) to provide a receptacle for physiological FGF23 signaling, including regulation of phosphate metabolism (Hu et al. 2018). The extracellular domain of transmembrane α-Klotho is shed by secretases and released into blood circulation (soluble α-Klotho). Soluble alphaKlotho has both FGF23-independent and FGF23-dependent roles in phosphate homeostasis by modulating intestinal phosphate absorption, urinary phosphate excretion, and phosphate distribution into bone in concerted interactions with other calciophosphotropic hormones such as PTH and 1,25-(OH)2D. The direct role of alphaKlotho and FGF23 in the maintenance of phosphate homeostasis is partly mediated by modulation of type II Na+-dependent phosphate co-transporters in target organs. alphaKlotho and FGF23 are principal phosphotropic hormones, and manipulation of the alphaKlotho-FGF23 axis provides a therapeutic strategy for genetic and acquired phosphate disorders and for conditions with FGF23 excess or alphaKlotho deficiency such as chronic kidney disease (Hu et al. 2018).